A pathway in Homo sapiens.

Interactions:
- (MIR4482, MIR548C, MIR1305) -| ATM
- ATM -> CHEK2 {P}
- CHEK2 {P} -> TP53 {P}
- TP53 {P} -> DNA
- DNA drives transcription or translation of TNFRSF10B
- DNA drives transcription or translation of BAX
- DNA drives transcription or translation of EI24
- DNA drives transcription or translation of (Scotin (SHISA5), PERP, ZMAT3, SIAH1)
- DNA drives transcription or translation of SERPINE1
- DNA drives transcription or translation of (P48 (DDB2), SESN3)
- DNA drives transcription or translation of PTEN
- DNA drives transcription or translation of (MDM2, SIAH1)
- TNFRSF10B -> CASP8 (dashed line)
- CASP8 is linked to BID
- CASP8 -> CASP3
- BID -> CYS1 (dashed line)
- CYS1 -> CASP9
- CASP9 -> CASP3
- CASP3 -> Apoptosis (dashed line)
- EI24 -> ROS
- ROS -> CYS1 (dashed line)
- (Scotin (SHISA5), PERP, ZMAT3, SIAH1) -> CYS1 (dashed line)
- SERPINE1 -> Inhibition of angiogenesis and metastasis (dashed line)
- (P48 (DDB2), SESN3) -> DNA repair and damage prevention (dashed line)
- PTEN -> Inhibition of IGF-1/mTOR pathway (dashed line)
- (MDM2, SIAH1) -> p53 negative feedback (dashed line)
- MIR548C -| TNFRSF10B
- MIR548C -| PMAIP1
- MIR548C -| BBC3
- MIR1305 -| PMAIP1
- MIR27B -| CASP8
- MIR27B -| BBC3
- MIR548C -| CYS1
- MIR548C -| APAF1
- APAF1 -> CASP9
- gamma-radiation; Genotoxic drugs -> DNA damage (dashed line)
- DNA damage -> ATM (dashed line)
- Hypoxia is linked to Nutrition deprivation; Heat/Cold shock
- Hypoxia -> TP53 {P} (dashed line)
- Nutrition deprivation; Heat/Cold shock is linked to Nitric oxide
- Nitric oxide -> TP53 {P} (dashed line)
- MIR548B -| BAX
- TP53AIP1 -> CYS1 (dashed line)
- (MIR27B, MIR320A, MIR548C, MIR1305) -| ZMAT3
- MIR4491 -| SERPINE1
- (MIR548B, MIR27B, MIR320A, MIR182, MIR4482, MIR548C, MIR19a, MIR1305) -| (P48 (DDB2), SESN3)
- (MIR548B, MIR27B, MIR320A, MIR182, MIR4482, MIR548C, MIR19a, MIR1305) -| PTEN
- (MIR548C, MIR1305) -| (MDM2, SIAH1)

Genes and proteins (33): ATM, CHEK2, MIR4482, TP53, MIR548C, MIR1305, MIR548B, MDM2, SIAH1, PTEN, DDB2, SESN3, SERPINE1, SHISA5, EI24, BAX, TNFRSF10B, PMAIP1, BBC3, CASP8, MIR27B, PERP, ZMAT3, MIR4491, BID, MIR320A, MIR182, MIR19A, TP53AIP1, CYS1, APAF1, CASP9, CASP3

Metabolites: DNA, ROS, Nitric oxide

Pathway name: miRNA regulation of p53 pathway in prostate cancer
Organism: Homo sapiens. WikiPathways WP3982.
Classified as: prostate cancer; cancer pathway

Diagrammatic scheme depicting targeted p53 pathway-related genes by upregulated miRNAs in prostate tumor cells. An integrated in silico and computational prediction databases (DIANA-micro T-CDS, miRBase, and TargetScan) were employed section to predict potential targets of a subset of highly upregulated miRNAs (>2-fold) in prostate tumors. 
Note that some targeting miRNAs were removed from the original publication figure for clarity. These are represented in supplementary table S3.

Proteins on this pathway have targeted assays available via the CPTAC Assay Portal.

Linked pathways: Cell cycle; Apoptosis
Diagram labels: Stress signals
Notes on components:
- MIR19a: Annotated with MIMAT because BridegDb not yet up-to-date with latest from Entrez for this entity
References:
- Moustafa AA et al. (2017) Identification of microRNA signature and potential pathway targets in prostate cancer. Exp Biol Med (Maywood). PMID 27903835